flavin biosynthesis (BRENDA pathway; reactions matched in BKMS-react)

- 5-amino-6-(5-phosphoribosylamino)uracil reductase (EC 1.1.1.193) [Escherichia coli K-12 ribD; Arabidopsis thaliana PYRR; Bacillus subtilis subsp. subtilis str. 168 ribD]: 5-amino-6-(5-phospho-D-ribitylamino)uracil + NADP+ = 5-amino-6-(5-phospho-D-ribosylamino)uracil + NADPH + H+
   note: natural substrates
   ids: KEGG R03458; MetaCyc RIBOFLAVINSYNREDUC-RXN; SABIO-RK 3252; BRENDA BR29246
- 5-amino-6-(5-phospho-D-ribitylamino)uracil phosphatase (EC 3.1.3.104) [Escherichia coli K-12 ybjI, yigB; Arabidopsis thaliana FHY1, GPP1, PYRP2; Bacillus subtilis subsp. subtilis str. 168 ycsE, yitU, ywtE]: 5-amino-6-(5-phospho-D-ribitylamino)uracil + H2O = 5-amino-6-(D-ribitylamino)uracil + phosphate
   note: natural substrates
   ids: KEGG R07280; MetaCyc RIBOPHOSPHAT-RXN; SABIO-RK 8920; BRENDA BR51773
- flavin reductase (NADPH) (EC 1.5.1.30) [Homo sapiens BLVRB; Mus musculus Blvrb]; FMN reductase (NADPH) (EC 1.5.1.38) [Saccharomyces cerevisiae S288C ARO2; Escherichia coli K-12 ssuE; Bacillus subtilis subsp. subtilis str. 168 nfrA1]; riboflavin reductase [NAD(P)H] (EC 1.5.1.41) [Escherichia coli K-12 fre]: reduced riboflavin + NADP+ = riboflavin + NADPH + H+
   note: natural substrates
   ids: KEGG R05707; MetaCyc NADPH-DEHYDROGENASE-FLAVIN-RXN,RXN-12445; SABIO-RK 1843; BRENDA BR36901
- riboflavin synthase (EC 2.5.1.9) [Saccharomyces cerevisiae S288C RIB5; Escherichia coli K-12 ribC; Bacillus subtilis subsp. subtilis str. 168 ribE]: 2 6,7-dimethyl-8-(1-D-ribityl)lumazine = riboflavin + 4-(1-D-ribitylamino)-5-amino-2,6-dihydroxypyrimidine
   note: natural substrates
   ids: KEGG R00066; MetaCyc RIBOFLAVIN-SYN-RXN; SABIO-RK 653; BRENDA BR47473
- 3,4-dihydroxy-2-butanone-4-phosphate synthase (EC 4.1.99.12) [Saccharomyces cerevisiae S288C RIB3; Escherichia coli K-12 ribB; Arabidopsis thaliana RIBA1, RIBA2; Bacillus subtilis subsp. subtilis str. 168 ribBA]: D-ribulose 5-phosphate = formate + L-3,4-dihydroxybutan-2-one 4-phosphate
   note: natural substrates
   ids: KEGG R07281; MetaCyc DIOHBUTANONEPSYN-RXN; SABIO-RK 9052; BRENDA BR48836
- CTP-dependent riboflavin kinase (EC 2.7.1.161); riboflavin kinase (EC 2.7.1.26) [Homo sapiens RFK; Mus musculus Rfk; Saccharomyces cerevisiae S288C FMN1; Escherichia coli K-12 ribF; Arabidopsis thaliana FHY; Bacillus subtilis subsp. subtilis str. 168 ribC, ribR]: CTP + riboflavin = CDP + FMN
   note: natural substrates
   ids: KEGG R08574; MetaCyc RXN-9296; SABIO-RK 15496; BRENDA BR48885
- 2,5-diamino-6-(ribosylamino)-4(3H)-pyrimidinone 5'-phosphate reductase (EC 1.1.1.302) [Saccharomyces cerevisiae S288C RIB7]: 2,5-diamino-6-(5-phospho-D-ribitylamino)pyrimidin-4(3H)-one + NAD+ = 2,5-diamino-6-(5-phospho-D-ribosylamino)pyrimidin-4(3H)-one + NADH + H+
   note: natural substrates
   ids: KEGG R09375; MetaCyc RXN-10057; BRENDA BR49150_WOP,BS402325
- 6,7-dimethyl-8-ribityllumazine synthase (EC 2.5.1.78) [Saccharomyces cerevisiae S288C RIB4; Escherichia coli K-12 ribE; Arabidopsis thaliana At2g44050; Bacillus subtilis subsp. subtilis str. 168 ribH]; riboflavin synthase (EC 2.5.1.9) [Saccharomyces cerevisiae S288C RIB5; Escherichia coli K-12 ribC; Bacillus subtilis subsp. subtilis str. 168 ribE]: 1-deoxy-L-glycero-tetrulose 4-phosphate + 5-amino-6-(D-ribitylamino)uracil = 6,7-dimethyl-8-(D-ribityl)lumazine + 2 H2O + phosphate
   note: natural substrates
   ids: KEGG R04457; MetaCyc LUMAZINESYN-RXN; SABIO-RK 7642,8561; BRENDA BR49183,BS411397,BS422660
- CTP-dependent riboflavin kinase (EC 2.7.1.161); riboflavin kinase (EC 2.7.1.26) [Homo sapiens RFK; Mus musculus Rfk; Saccharomyces cerevisiae S288C FMN1; Escherichia coli K-12 ribF; Arabidopsis thaliana FHY; Bacillus subtilis subsp. subtilis str. 168 ribC, ribR]: ATP + riboflavin = ADP + FMN
   note: natural substrates
   ids: KEGG R00549; MetaCyc RIBOFLAVINKIN-RXN; SABIO-RK 277; BRENDA BR47765
- FAD synthase (EC 2.7.7.2) [Homo sapiens FLAD1; Mus musculus Flad1; Saccharomyces cerevisiae S288C FAD1; Escherichia coli K-12 ribF; Arabidopsis thaliana FADS1, RIBF1, RIBF2; Bacillus subtilis subsp. subtilis str. 168 ribC]: ATP + FMN = diphosphate + FAD
   note: natural substrates
   ids: KEGG R00161; MetaCyc FADSYN-RXN; SABIO-RK 390; BRENDA BR47867
- GTP cyclohydrolase II (EC 3.5.4.25) [Saccharomyces cerevisiae S288C RIB1; Escherichia coli K-12 ribA; Arabidopsis thaliana RIBA1, RIBA3; Bacillus subtilis subsp. subtilis str. 168 ribBA]: GTP + 4 H2O = formate + 2,5-diamino-6-hydroxy-4-(5-phospho-D-ribosylamino)pyrimidine + 2 phosphate
   note: multi-step reaction; natural substrates, multi-step reaction
   ids: KEGG R00425; MetaCyc GTP-CYCLOHYDRO-II-RXN; BRENDA BR26117
- diaminohydroxyphosphoribosylaminopyrimidine deaminase (EC 3.5.4.26) [Saccharomyces cerevisiae S288C RIB2; Escherichia coli K-12 ribD; Arabidopsis thaliana PYRD; Bacillus subtilis subsp. subtilis str. 168 ribD]: 2,5-diamino-6-hydroxy-4-(5-phospho-D-ribosylamino)pyrimidine + H2O = 5-amino-6-(5-phospho-D-ribosylamino)uracil + NH3
   note: natural substrates
   ids: KEGG R03459; MetaCyc RIBOFLAVINSYNDEAM-RXN; SABIO-RK 3253; BRENDA BR26118
- GTP cyclohydrolase IIa (EC 3.5.4.29): GTP + 3 H2O = 2-amino-5-formylamino-6-(5-phospho-D-ribosylamino)pyrimidin-4(3H)-one + 2 phosphate
   note: natural substrates
   ids: KEGG R07306; MetaCyc RXN-10055; BRENDA BR47585
- 2-amino-5-formylamino-6-ribosylaminopyrimidin-4(3H)-one 5'-monophosphate deformylase (EC 3.5.1.102): 2-amino-5-formylamino-6-(5-phospho-D-ribosylamino)pyrimidin-4(3H)-one + H2O = 2,5-diamino-6-(5-phospho-D-ribosylamino)pyrimidin-4(3H)-one + formate
   note: natural substrates
   ids: KEGG R09374; MetaCyc RXN-10056; BRENDA BR49204
- phenol 2-monooxygenase (NADPH) (EC 1.14.13.7); ferredoxin-NADP+ reductase (EC 1.18.1.2) [Escherichia coli K-12 fpr; Arabidopsis thaliana LFNR1, LFNR2, RFNR1, RFNR2; Bacillus subtilis subsp. subtilis str. 168 ycgT, yumC]; flavin reductase (NADPH) (EC 1.5.1.30) [Homo sapiens BLVRB; Mus musculus Blvrb]; flavin reductase (NADH) (EC 1.5.1.36); FMN reductase (NADPH) (EC 1.5.1.38) [Saccharomyces cerevisiae S288C ARO2; Escherichia coli K-12 ssuE; Bacillus subtilis subsp. subtilis str. 168 nfrA1]; riboflavin reductase [NAD(P)H] (EC 1.5.1.41) [Escherichia coli K-12 fre]; FAD reductase [NAD(P)H] (EC 1.5.1.45): FADH2 + NADP+ = FAD + NADPH + H+
   note: natural substrates
   ids: MetaCyc RXN-13750; SABIO-RK 7292; BRENDA BR50246
Gene names in square brackets are Swiss-Prot proteins with that EC number.